Pathway figure: This schematic illustrates how the exosome-mediated pathological network drives neurovascular unit damage in DR under metabolic stress
Paper: Exosome-mediated cell-cell communication: a new perspective on the mechanisms and therapeutic potential of diabetic microvascular complications. Ye-xin Chen, et al. Front Pharmacol. 2026 May 29;17(NA). PMC13259670, F3
Text mining of the figure suggests these Homo sapiens genes: NOTCH1, CXCL10, SOCS1, TF, MIAT

Caption: This schematic illustrates how the exosome-mediated pathological network drives neurovascular unit damage in DR under metabolic stress. Metabolic stress induces retinal Müller cells, microglia, pericytes, and other cells to release exosomes carrying specific miRNAs, lncRNAs, and circRNAs. These exosomes disrupt the integrity of the BRB, exacerbate inflammatory responses, and promote pathological neovascularization by regulating key pathways such as Notch-1, PI3K/Akt, and VEGFR2. Meanwhile, exosomal signaling mediates abnormal communication between retinal neurons and glial cells, inducing oxidative stress and fibrosis. Collectively, exosomes multi-dimensionally link metabolic dysregulation to the pathological progression of DR, establishing a core mechanistic framework. BRB, Blood-Retinal Barrier; RGCs, Retinal Ganglion Cells; RPEs, Retinal Pigment Epithelial Cells; ZO-1, Zonula Occludens-1; SOCS, Suppressor of Cytokine Signaling; CXCL10, C-X-C Motif Chemokine Ligand 10; ICAM-1, Intercellular Adhesion Molecule 1; VCAM-1, Vascular Cell Adhesion Molecule 1; MMP-X1, Matrix Metalloproteinase X1; lncRNA, long non-coding RNA
